EC 2.4.1.231, alpha,alpha-trehalose phosphorylase (configuration-retaining) (SABIO-RK enzyme)
Other names: alpha,alpha-trehalose:phosphate alpha-D-glucosyltransferase; trehalose phosphorylase[ambiguous]
Class: Transferases > Glycosyltransferases > Hexosyltransferases

Reactions measured:
- Phosphate + alpha,alpha-Trehalose <-> alpha-D-Glucose 1-phosphate + alpha-D-Glucose